Automatic matches of the figure's words to Homo sapiens gene names (unchecked): LBP, FN1, EGF, SRC, GRB2, GNG12, GIT1, FLNA, TRIO, PI3, RHOA, CDC42, PXN, APC, VCL, GSN, CAV3, FOXF1, HEY2, ANKRD2, HIF1AN, ALPK3, MEF2C, MYH7, TTN

Caption: Ingenuity pathway analysis of differentially expressed genes unique to emerin-null cells during transition from day 1 to day 2 of differentiation. A, The Actin-Cytoskeleton signaling pathway was identified as a top canonical pathway in emerin-null cells. The network was generated through the use of IPA (Ingenuity Systems www.ingenuity.com) on normalized mRNA values. Nodes represent molecules in a pathway, while the biological relationship between nodes is represented by a line (edge). Edges are supported by at least one reference in the Ingenuity Knowledge Base. The intensity of color in a node indicates the degree of up- (red) or down- (green) regulation. Nodes are displayed using shapes that represent the functional class of a gene product (Circle = Other, Nested Circle = Group or Complex, Rhombus = Peptidase, Square = Cytokine, Triangle = Kinase, Vertical ellipse = Transmembrane receptor). Edges are marked with symbols to represent the relationship between nodes (Line only = Binding only, Flat line = inhibits, Solid arrow = Acts on, Solid arrow with flat line = inhibits and acts on, Open circle = leads to, Open arrow = translocates to). B, Biological Function Analysis with IPA on genes differentially expressed only in emerin-null cells during the transition from day 1 to day 2 of differentiation identified the activation of differentiation of muscle cells (p-value: <0.001; Z-score: 1.263). The figure represents genes that are associated with a particular biological function that are altered in the uploaded dataset. Genes that are up-regulated are displayed within red nodes and those down-regulated are displayed within green nodes. The intensity of the color in a node indicates the degree of up-(red) or down-(green) regulation. The shapes of the nodes reflect the functional class of each gene product: transcriptional regulator (horizontal ellipse), transmembrane receptor (vertical ellipse), enzyme (vertical rhombus), cytokine/growth factor (square), kinase (inverted triangle) and complex/group/other (circle). An orange line indicates predicted upregulation, whereas a blue line indicates predicted downregulation. A yellow line indicates expression being contradictory to the prediction. Gray line indicates that direction of change is not predicted. Solid or broken edges indicate direct or indirect relationship, respectively.
Paper: Expression Profiling of Differentiating Emerin-Null Myogenic Progenitor Identifies Molecular Pathways Implicated in Their Impaired Differentiation. Ashvin Iyer, et al. Cells. 2017 Dec;6(4):38. PMC5755497, F11
Pathway figure: Ingenuity pathway analysis of differentially expressed genes unique to emerin-null cells during transition from day 1 to day 2 of differentiation
